hydroquinone (part 3 of 5)
Homo sapiens, Comparative Toxicogenomics Database, MeSH C031927

- hydroquinone inhibits the reaction [MIR7-2 binds to RB1 protein] (PMID 37951342)
- MIR7-2 inhibits the reaction [hydroquinone results in increased expression of MMP9 protein] (PMID 37951342)
- MIR7-2 inhibits the reaction [hydroquinone results in increased expression of RB1 protein] (PMID 37951342)
- MIR7-2 promotes the reaction [hydroquinone results in increased phosphorylation of RB1 protein] (PMID 37951342)
- [MMP14 protein co-treated with TIMP2 protein] inhibits the reaction [hydroquinone results in decreased activity of MMP2 protein] (PMID 18055817)
- MMP14 protein inhibits the reaction [hydroquinone results in decreased activity of MMP2 protein] (PMID 18055817)
- TIMP2 protein inhibits the reaction [hydroquinone results in decreased activity of MMP2 protein] (PMID 18055817)
- hydroquinone inhibits the reaction [Dicumarol inhibits the reaction [TNF protein results in increased expression of and results in increased secretion of MMP9 protein]] (PMID 17669387)
- hydroquinone promotes the reaction [TNF protein results in increased secretion of MMP9 protein] (PMID 17669387)
- PARP1 protein affects the reaction [hydroquinone results in increased expression of MMP9 mRNA] (PMID 33771647)
- PARP1 protein inhibits the reaction [hydroquinone results in increased expression of MMP9 protein] (PMID 33771647)
- pyrazolanthrone inhibits the reaction [hydroquinone results in increased secretion of MMP9 protein] (PMID 26807887)
- SB 203580 inhibits the reaction [hydroquinone results in increased secretion of MMP9 protein] (PMID 26807887)
- Decitabine promotes the reaction [hydroquinone results in increased expression of MPL mRNA] (PMID 22245671)
- [trichostatin A co-treated with Decitabine] promotes the reaction [hydroquinone results in increased expression of MPL mRNA] (PMID 22245671)
- [MPO protein co-treated with Hydrogen Peroxide] promotes the reaction [hydroquinone results in decreased activity of TOP2A protein] (PMID 15935818)
- [MPO protein co-treated with Hydrogen Peroxide] results in increased metabolism of hydroquinone (PMID 31248982)
- [[MPO protein co-treated with Hydrogen Peroxide] results in increased metabolism of hydroquinone] which results in increased chemical synthesis of quinone (PMID 31248982)
- [[[MPO protein co-treated with Hydrogen Peroxide] results in increased metabolism of hydroquinone] which results in increased chemical synthesis of quinone] which results in decreased activity of PTPN2 protein (PMID 31248982)
- MPO protein results in increased chemical synthesis of hydroquinone (PMID 1666626)
- [MPO protein results in increased hydroxylation of Phenol] which results in increased chemical synthesis of hydroquinone (PMID 1666626)
- MPO protein results in increased oxidation of hydroquinone (PMID 10994872)
- 4,6-dimorpholino-N-(4-nitrophenyl)-1,3,5-triazin-2-amine inhibits the reaction [hydroquinone results in decreased phosphorylation of MTOR protein] (PMID 37148176)
- 4-phenylbutyric acid inhibits the reaction [hydroquinone results in decreased phosphorylation of MTOR protein] (PMID 37148176)
- Acetylcysteine inhibits the reaction [hydroquinone results in decreased phosphorylation of MTOR protein] (PMID 37148176)
- Sirolimus promotes the reaction [hydroquinone results in decreased phosphorylation of MTOR protein] (PMID 37148176)
- hydroquinone inhibits the reaction [Tetradecanoylphorbol Acetate results in increased expression of MYC protein] (PMID 12749906)
- XAV939 inhibits the reaction [hydroquinone results in increased expression of MYC mRNA] (PMID 39179171)
- XAV939 inhibits the reaction [hydroquinone results in increased expression of MYC protein] (PMID 39179171)
- hydroquinone inhibits the reaction [Hemin results in increased expression of NFE2 mRNA] (PMID 21414390)
- 2-methyl-2H-pyrazole-3-carboxylic acid (2-methyl-4-o-tolylazophenyl)amide inhibits the reaction [hydroquinone results in increased expression of and affects the localization of NFE2L2 protein] (PMID 36646296)
- 2-methyl-2H-pyrazole-3-carboxylic acid (2-methyl-4-o-tolylazophenyl)amide inhibits the reaction [hydroquinone results in increased expression of NFE2L2 protein] (PMID 35123993)
- 2-tert-butylhydroquinone promotes the reaction [hydroquinone results in increased expression of NFE2L2 protein] (PMID 35123993)
- Acetylcysteine inhibits the reaction [hydroquinone results in increased activity of NFE2L2 promoter] (PMID 21643505)
- Acetylcysteine inhibits the reaction [hydroquinone results in increased expression of NFE2L2 protein] (PMID 35123993)
- ferric chloride promotes the reaction [hydroquinone results in increased expression of NFE2L2 protein] (PMID 28645578)
- hydroquinone affects the localization of and results in increased degradation of NFE2L2 protein (PMID 28645578)
- hydroquinone inhibits the reaction [benzyloxycarbonylleucyl-leucyl-leucine aldehyde results in increased ubiquitination of NFE2L2 protein] (PMID 28645578)
- hydroquinone promotes the reaction [NFE2L2 protein binds to SRC protein] (PMID 23290930)
- hydroquinone results in increased expression of and affects the localization of NFE2L2 protein (PMID 21059386, 36646296)
- NFE2L2 protein promotes the reaction [hydroquinone results in increased expression of PARP1 protein] (PMID 39029599)
- NFE2L2 protein promotes the reaction [hydroquinone results in increased expression of RAD51 protein] (PMID 39029599)
- NFE2L2 protein promotes the reaction [hydroquinone results in increased expression of TP53 protein] (PMID 39029599)
- S-allylcysteine inhibits the reaction [hydroquinone results in increased expression of NFE2L2 protein] (PMID 32141582)
- hydroquinone inhibits the reaction [TNF protein results in increased phosphorylation of NFKBIA protein] (PMID 23288922)
- 2-methyl-2H-pyrazole-3-carboxylic acid (2-methyl-4-o-tolylazophenyl)amide inhibits the reaction [hydroquinone results in increased expression of NLRP3 protein] (PMID 36646296)
- 4-phenylbutyric acid inhibits the reaction [hydroquinone results in increased expression of NLRP3 protein] (PMID 36646296)
- Acetylcysteine inhibits the reaction [hydroquinone results in increased expression of NLRP3 protein] (PMID 36646296)
- [hydroquinone co-treated with WEHI-539] results in increased expression of NOX4 protein (PMID 35561756)
- NOX4 protein promotes the reaction [hydroquinone results in decreased expression of SIRT3 mRNA] (PMID 35302183)
- NOX4 protein promotes the reaction [hydroquinone results in decreased expression of SIRT3 protein] (PMID 35302183)
- NOX4 protein promotes the reaction [hydroquinone results in increased degradation of PARP1 protein] (PMID 35302183)
- SIDT2 protein promotes the reaction [hydroquinone results in increased expression of NOX4 mRNA] (PMID 35302183)
- [venetoclax co-treated with WEHI-539 co-treated with hydroquinone] results in increased expression of NOX4 mRNA (PMID 35561756)
- [venetoclax co-treated with WEHI-539 co-treated with hydroquinone] results in increased expression of NOX4 protein (PMID 35561756)
- [WEHI-539 co-treated with hydroquinone] results in increased expression of NOX4 mRNA (PMID 35561756)
- ferric chloride promotes the reaction [hydroquinone results in increased expression of NQO1 protein] (PMID 28645578)
- hydroquinone results in increased expression of and results in increased activity of NQO1 protein (PMID 10393963)
- NQO1 protein results in decreased susceptibility to hydroquinone (PMID 10368308)
- S-allylcysteine inhibits the reaction [hydroquinone results in increased expression of NQO1 protein] (PMID 32141582)
- 3-aminobenzamide inhibits the reaction [hydroquinone results in increased expression of PARP1 protein] (PMID 26047893)
- [ABT-737 co-treated with hydroquinone] results in increased cleavage of PARP1 protein (PMID 28843007)
- ABT-737 inhibits the reaction [hydroquinone affects the localization of PARP1 protein] (PMID 28843007)
- Doxorubicin inhibits the reaction [hydroquinone results in decreased expression of PARP1 protein] (PMID 26047893)
- hydroquinone results in increased expression of and affects the localization of PARP1 protein (PMID 28843007)
- hydroquinone results in increased expression of and results in increased cleavage of PARP1 protein (PMID 29421518)
- Lithium Chloride inhibits the reaction [hydroquinone results in increased cleavage of PARP1 protein] (PMID 28886972)
- PARP1 protein affects the reaction [hydroquinone results in decreased expression of TJP2 mRNA] (PMID 28983606)
- PARP1 protein affects the susceptibility to hydroquinone (PMID 26335980, 28444915)
- [PARP1 protein affects the susceptibility to hydroquinone] which affects the expression of TP53 protein (PMID 28444915)
- PARP1 protein inhibits the reaction [hydroquinone results in decreased expression of RB1 protein] (PMID 33771647)
- PARP1 protein inhibits the reaction [hydroquinone results in decreased expression of TP53 protein] (PMID 33771647)
- PARP1 protein results in increased susceptibility to hydroquinone (PMID 26047893)
- WRN protein inhibits the reaction [hydroquinone results in increased cleavage of PARP1 protein] (PMID 19064679)
- [hydroquinone co-treated with Hemin] affects the expression of PDGFRB mRNA (PMID 32198055)
- Acetylcysteine promotes the reaction [PIK3R1 protein modified form inhibits the reaction [hydroquinone results in increased abundance of Reactive Oxygen Species]] (PMID 28836394)
- Acetylcysteine promotes the reaction [PIK3R1 protein modified form inhibits the reaction [hydroquinone results in increased expression of TNF protein]] (PMID 28836394)
- PIK3R1 protein modified form inhibits the reaction [hydroquinone results in increased abundance of Reactive Oxygen Species] (PMID 28836394)
- PIK3R1 protein modified form inhibits the reaction [hydroquinone results in increased expression of TNF protein] (PMID 28836394)
- 4-(4-fluorophenyl)-2-(4-hydroxyphenyl)-5-(4-pyridyl)imidazole inhibits the reaction [[WEHI-539 co-treated with venetoclax co-treated with hydroquinone] results in increased expression of PMAIP1 protein] (PMID 35561756)
- [hydroquinone co-treated with WEHI-539] results in increased expression of PMAIP1 protein (PMID 35561756)
- mithramycin A inhibits the reaction [[WEHI-539 co-treated with venetoclax co-treated with hydroquinone] results in increased expression of PMAIP1 mRNA] (PMID 35561756)
- mithramycin A inhibits the reaction [[WEHI-539 co-treated with venetoclax co-treated with hydroquinone] results in increased expression of PMAIP1 protein] (PMID 35561756)
- SP1 protein affects the reaction [[WEHI-539 co-treated with venetoclax co-treated with hydroquinone] results in increased expression of PMAIP1 protein] (PMID 35561756)
- [WEHI-539 co-treated with venetoclax co-treated with hydroquinone] results in increased expression of PMAIP1 mRNA (PMID 35561756)
- [WEHI-539 co-treated with venetoclax co-treated with hydroquinone] results in increased expression of PMAIP1 protein (PMID 35561756)
- POLH protein affects the susceptibility to hydroquinone (PMID 22981619)
- 4-(4-fluorophenyl)-2-(4-hydroxyphenyl)-5-(4-pyridyl)imidazole inhibits the reaction [hydroquinone results in increased expression of PPP2CA protein] (PMID 23288922)
- Chloroquine inhibits the reaction [hydroquinone results in increased expression of PPP2CA protein] (PMID 35302183)
- 2-methyl-2H-pyrazole-3-carboxylic acid (2-methyl-4-o-tolylazophenyl)amide inhibits the reaction [hydroquinone results in increased expression of PYCARD protein] (PMID 36646296)
- 4-phenylbutyric acid inhibits the reaction [hydroquinone results in increased expression of PYCARD protein] (PMID 36646296)
- Acetylcysteine inhibits the reaction [hydroquinone results in increased expression of PYCARD protein] (PMID 36646296)
- [hydroquinone co-treated with Hemin] affects the expression of RAP1A mRNA (PMID 32198055)
- [hydroquinone co-treated with Hemin] affects the expression of RAP1A protein (PMID 32198055)
- [hydroquinone co-treated with Hemin] affects the expression of RAPGEF2 mRNA (PMID 32198055)
- [hydroquinone co-treated with Hemin] affects the expression of RAPGEF2 protein (PMID 32198055)
- [hydroquinone co-treated with Hemin] affects the expression of RASSF5 mRNA (PMID 32198055)
- [hydroquinone co-treated with Hemin] affects the expression of RASSF5 protein (PMID 32198055)
- hydroquinone results in decreased expression of and results in increased phosphorylation of RB1 protein (PMID 33932074)
- hydroquinone results in increased expression of and results in increased phosphorylation of RB1 protein (PMID 37951342)
- 2-methyl-2H-pyrazole-3-carboxylic acid (2-methyl-4-o-tolylazophenyl)amide inhibits the reaction [hydroquinone results in increased phosphorylation of RELA protein] (PMID 36646296)
- 4-phenylbutyric acid inhibits the reaction [hydroquinone results in increased phosphorylation of RELA protein] (PMID 36646296)
- Acetylcysteine inhibits the reaction [hydroquinone results in increased phosphorylation of RELA protein] (PMID 36646296)
- hydroquinone inhibits the reaction [Tetradecanoylphorbol Acetate results in increased expression of and affects the localization of RELA protein] (PMID 16928326)
- hydroquinone inhibits the reaction [TNF protein results in increased phosphorylation of RELA protein] (PMID 23288922)
- hydroquinone results in increased expression of and results in increased secretion of S100B protein (PMID 24451020)
- [hydroquinone affects the methylation of SFN promoter] which results in decreased abundance of 5-Methylcytosine (PMID 23940045)
- [hydroquinone affects the methylation of SFN promoter] which results in increased abundance of 5-hydroxymethylcytosine (PMID 23940045)
- TET1 protein affects the reaction [hydroquinone results in increased expression of SFN mRNA] (PMID 23940045)
- SIDT2 protein promotes the reaction [hydroquinone results in decreased expression of SIRT3 mRNA] (PMID 35302183)
- SIRT1 protein affects the susceptibility to hydroquinone (PMID 27515134)
- Chloroquine inhibits the reaction [hydroquinone results in decreased expression of SIRT3 mRNA] (PMID 35302183)
- Chloroquine inhibits the reaction [hydroquinone results in decreased expression of SIRT3 protein] (PMID 35302183)
- SIRT3 protein inhibits the reaction [hydroquinone results in increased expression of TNF mRNA] (PMID 35302183)
- S-allylcysteine inhibits the reaction [hydroquinone results in increased expression of SOD1 protein] (PMID 32141582)
- S-allylcysteine inhibits the reaction [hydroquinone results in increased expression of SOD2 protein] (PMID 32141582)
- 4-(4-fluorophenyl)-2-(4-hydroxyphenyl)-5-(4-pyridyl)imidazole inhibits the reaction [[WEHI-539 co-treated with venetoclax co-treated with hydroquinone] results in increased expression of SP1 protein] (PMID 35561756)
- [hydroquinone co-treated with WEHI-539] results in increased expression of SP1 protein (PMID 35561756)
- [WEHI-539 co-treated with venetoclax co-treated with hydroquinone] results in increased expression of SP1 protein (PMID 35561756)
- 4-(4-fluorophenyl)-2-(4-hydroxyphenyl)-5-(4-pyridyl)imidazole inhibits the reaction [[venetoclax co-treated with WEHI-539 co-treated with hydroquinone] results in decreased expression of SQSTM1 protein] (PMID 35561756)
- Chloroquine inhibits the reaction [hydroquinone results in increased degradation of SQSTM1 protein] (PMID 35302183)
- hydroquinone results in increased degradation of and results in decreased expression of SQSTM1 protein (PMID 35302183)
- [venetoclax co-treated with WEHI-539 co-treated with hydroquinone] results in decreased expression of SQSTM1 protein (PMID 35561756)
- XAV939 inhibits the reaction [hydroquinone results in increased expression of SUV39H1 protein] (PMID 39179171)
- hydroquinone results in increased expression of and results in increased activity of TET1 protein (PMID 23940045)
- hydroquinone inhibits the reaction [Tetradecanoylphorbol Acetate results in increased expression of TFRC protein] (PMID 12749906)
- hydroquinone promotes the reaction [Hemin results in decreased expression of TFRC mRNA] (PMID 21414390)
- 4-(4-fluorophenyl)-2-(4-hydroxyphenyl)-5-(4-pyridyl)imidazole inhibits the reaction [hydroquinone results in increased expression of TNF mRNA] (PMID 23288922)
- 4-(4-fluorophenyl)-2-(4-hydroxyphenyl)-5-(4-pyridyl)imidazole inhibits the reaction [hydroquinone results in increased expression of TNF protein] (PMID 23288922)
- Acetylcysteine inhibits the reaction [hydroquinone results in increased expression of TNF protein] (PMID 28836394)
- benzyloxycarbonylleucyl-leucyl-leucine aldehyde inhibits the reaction [hydroquinone results in increased expression of TNF protein] (PMID 23288922)
- Chloroquine inhibits the reaction [hydroquinone results in increased expression of TNF mRNA] (PMID 35302183)
- hydroquinone inhibits the reaction [[Tetradecanoylphorbol Acetate co-treated with Ionomycin] results in increased expression of TNF protein] (PMID 10890505)
- hydroquinone results in decreased expression of and results in increased secretion of TNF protein (PMID 23791922)
- hydroquinone results in increased expression of and results in increased secretion of TNF protein (PMID 23288922)
- hydroquinone results in increased expression of and results in increased stability of TNF mRNA (PMID 23288922)
- N-((2-(hydroxyaminocarbonyl)methyl)-4-methylpentanoyl)-3-(2'-naphthyl)alanylalanine, 2-aminoethylamide inhibits the reaction [hydroquinone results in decreased expression of and results in increased secretion of TNF protein] (PMID 23791922)
- Okadaic Acid inhibits the reaction [hydroquinone results in increased expression of TNF mRNA] (PMID 23288922)
- Okadaic Acid inhibits the reaction [hydroquinone results in increased expression of TNF protein] (PMID 23288922)
- ZFP36 protein inhibits the reaction [hydroquinone results in increased expression of TNF mRNA] (PMID 23288922)
- ZFP36 protein inhibits the reaction [hydroquinone results in increased expression of TNF protein] (PMID 23288922)
- alpha-naphthoflavone inhibits the reaction [hydroquinone results in increased expression of TNFRSF1A protein] (PMID 34200499)
- alpha-naphthoflavone inhibits the reaction [hydroquinone results in increased expression of TNFRSF1B protein] (PMID 34200499)
- 2-methyl-2H-pyrazole-3-carboxylic acid (2-methyl-4-o-tolylazophenyl)amide inhibits the reaction [hydroquinone results in increased expression of TP53 protein] (PMID 35123993)
- 2-tert-butylhydroquinone inhibits the reaction [hydroquinone results in increased expression of TP53 protein] (PMID 35123993)
- Acetylcysteine inhibits the reaction [hydroquinone results in increased expression of TP53 protein] (PMID 35123993)
- WRN protein affects the reaction [hydroquinone results in increased acetylation of TP53 protein] (PMID 17875398)
- WRN protein affects the reaction [hydroquinone results in increased expression of TP53 protein] (PMID 17875398)
- hydroquinone promotes the reaction [Tetradecanoylphorbol Acetate results in decreased expression of TRAF6 mRNA] (PMID 30090394)
- hydroquinone promotes the reaction [Tetradecanoylphorbol Acetate results in decreased expression of TRAF6 protein] (PMID 30090394)
- [ABT-737 co-treated with hydroquinone] results in increased expression of TRP53 protein (PMID 28843007)
- Dithiothreitol inhibits the reaction [hydroquinone results in increased activity of TRPA1 protein] (PMID 28790335)
- Dithiothreitol inhibits the reaction [[hydroquinone results in increased activity of TRPA1 protein] which results in increased import of Calcium] (PMID 28790335)
- [hydroquinone results in increased activity of TRPA1 protein] which results in increased import of Calcium (PMID 28790335)
- mustard oil promotes the reaction [hydroquinone results in increased activity of TRPA1 protein] (PMID 28790335)
- mustard oil promotes the reaction [[hydroquinone results in increased activity of TRPA1 protein] which results in increased import of Calcium] (PMID 28790335)
- WRN gene mutant form results in increased susceptibility to hydroquinone (PMID 21267443)
- WRN protein results in decreased susceptibility to hydroquinone (PMID 17875398, 18978339, 19064679)
- Resveratrol inhibits the reaction [hydroquinone results in increased expression of XBP1 protein] (PMID 32334435)
- benzyloxycarbonylleucyl-leucyl-leucine aldehyde inhibits the reaction [hydroquinone results in decreased expression of ZFP36 protein] (PMID 23288922)
- Chloroquine inhibits the reaction [hydroquinone results in decreased expression of ZFP36 protein] (PMID 35302183)
- Okadaic Acid inhibits the reaction [hydroquinone results in decreased expression of ZFP36 protein] (PMID 23288922)

Effects on cell and tissue processes:
- hydroquinone results in increased actin cytoskeleton reorganization, in Retinal Pigment Epithelium, Cells, Cultured (PMID 32818234)
- risuteganib inhibits the reaction [hydroquinone results in increased actin cytoskeleton reorganization], in Retinal Pigment Epithelium, Cells, Cultured (PMID 32818234)
- hydroquinone results in decreased activation of protein kinase B activity, in Bone Marrow, Leukocytes, Mononuclear, Cells, Cultured (PMID 28886972)
- IGF1 protein inhibits the reaction [hydroquinone results in decreased activation of protein kinase B activity], in Bone Marrow, Leukocytes, Mononuclear, Cells, Cultured (PMID 28886972)
- 2-methyl-2H-pyrazole-3-carboxylic acid (2-methyl-4-o-tolylazophenyl)amide inhibits the reaction [hydroquinone results in increased apoptotic process], in Lymphocytes, Cell Line, Transformed (PMID 35123993)
- 4,6-dimorpholino-N-(4-nitrophenyl)-1,3,5-triazin-2-amine inhibits the reaction [hydroquinone results in increased apoptotic process], in Spleen, Lymphocytes, Cell Line (PMID 37148176)
- 4-phenylbutyric acid inhibits the reaction [hydroquinone results in increased apoptotic process], in Spleen, Lymphocytes, Cell Line (PMID 37148176)
- ABT-737 promotes the reaction [hydroquinone results in increased apoptotic process], in Lymphocytes, Cell Line (PMID 28843007)
- Acetylcysteine inhibits the reaction [hydroquinone results in increased apoptotic process], in K562 Cells (PMID 23776099)
- Acetylcysteine inhibits the reaction [hydroquinone results in increased apoptotic process], in Spleen, Lymphocytes, Cell Line (PMID 37148176)
- benzoylcarbonyl-aspartyl-glutamyl-valyl-aspartyl-fluoromethyl ketone inhibits the reaction [hydroquinone results in increased apoptotic process], in K562 Cells (PMID 23776099)
- benzyloxycarbonyl-isoleucyl-glutamyl-threonyl-aspartic acid fluoromethyl ketone inhibits the reaction [hydroquinone results in increased apoptotic process], in K562 Cells (PMID 23776099)
- benzyloxycarbonyl-leucyl-glutamyl-histidyl-aspartic acid fluoromethyl ketone inhibits the reaction [hydroquinone results in increased apoptotic process], in K562 Cells (PMID 23776099)
- EIF2AK3 protein affects the reaction [hydroquinone results in increased apoptotic process], in Retinal Pigment Epithelium, Cell Line (PMID 24053669)
- hydroquinone results in increased apoptotic process, in K562 Cells (PMID 23776099)
- hydroquinone results in increased apoptotic process, in U937 Cells (PMID 23288922, 27307158)
- hydroquinone results in increased apoptotic process, in Lymphoid Tissue, Cell Line (PMID 29421518)
- hydroquinone results in increased apoptotic process, in Lymphocytes, Cell Line, Transformed (PMID 35123993)
- hydroquinone results in increased apoptotic process, in Retinal Pigment Epithelium, Cells, Cultured (PMID 32818234)
- hydroquinone results in increased apoptotic process, in Retinal Pigment Epithelium, Cell Line (PMID 24053669, 29124153, 32141582)
- hydroquinone results in increased apoptotic process, in Lymphocytes, Cell Line (PMID 26335980, 28843007, 28983606)
- hydroquinone results in increased apoptotic process, in Bone Marrow, Mesenchymal Stem Cells, Cells, Cultured (PMID 22960397)
- hydroquinone results in increased apoptotic process, in Fetus, Hepatocytes, Cell Line (PMID 22981619)
- hydroquinone results in increased apoptotic process, in Spleen, Lymphocytes, Cell Line (PMID 37148176)
- [hydroquinone results in increased cysteine-type peptidase activity] which results in increased apoptotic process, in Liver, Cell Line, Spheroids, Cellular (PMID 36941454)
- PARP1 protein affects the reaction [hydroquinone results in increased apoptotic process], in Lymphoid Tissue, Cell Line (PMID 29421518)
- PARP1 protein affects the reaction [hydroquinone results in increased apoptotic process], in Lymphocytes, Cell Line (PMID 26335980, 28983606)
- [PARP1 protein affects the reaction hydroquinone] which affects apoptotic process, in Spleen, Cell Line (PMID 28444915)
- POLH protein affects the reaction [hydroquinone results in increased apoptotic process], in Fetus, Hepatocytes, Cell Line (PMID 22981619)
- PPP1R15A protein affects the reaction [hydroquinone results in increased apoptotic process], in Retinal Pigment Epithelium, Cell Line (PMID 24053669)
- risuteganib inhibits the reaction [hydroquinone results in increased apoptotic process], in Retinal Pigment Epithelium, Cells, Cultured (PMID 32818234)
- S-allylcysteine inhibits the reaction [hydroquinone results in increased apoptotic process], in Retinal Pigment Epithelium, Cell Line (PMID 32141582)
- [SIRT1 protein affects the susceptibility to hydroquinone] which affects apoptotic process, in Lymphocytes, Cell Line (PMID 27515134)
- ursodoxicoltaurine inhibits the reaction [hydroquinone results in increased apoptotic process], in Retinal Pigment Epithelium, Cell Line (PMID 24053669)
- [WEHI-539 co-treated with venetoclax co-treated with hydroquinone] results in increased apoptotic process, in U937 Cells (PMID 35561756)
- XBP1 protein alternative form inhibits the reaction [hydroquinone results in increased apoptotic process], in Retinal Pigment Epithelium, Cell Line (PMID 24053669)
